Feladilimab (USAN/INN)
KEGG drug D11996
Also called: Feladilimab (genetical recombination) (JAN)

## Properties
  Formula: C6450H9888N1696O2036S46
  Exact mass: 145150.9489
  Mol weight: 145240.74
  Type: Peptide Monoclonal antibody
  Sequence: (Heavy chain) QVQLVQSGAE VKKPGSSVKV SCKASGYTFT DYAMHWVRQA PGQGLEWMGL ISIYSDHTNY NQKFQGRVTI TADKSTSTAY MELSSLRSED TAVYYCGRNN YGNYGWYFDV WGQGTTVTVS SASTKGPSVF PLAPCSRSTS ESTAALGCLV KDYFPEPVTV SWNSGALTSG VHTFPAVLQS SGLYSLSSVV TVPSSSLGTK TYTCNVDHKP SNTKVDKRVE SKYGPPCPPC PAPEFEGGPS VFLFPPKPKD TLMISRTPEV TCVVVDVSQE DPEVQFNWYV DGVEVHNAKT KPREEQFNST YRVVSVLTVL HQDWLNGKEY KCKVSNKGLP SSIEKTISKA KGQPREPQVY TLPPSQEEMT KNQVSLTCLV KGFYPSDIAV EWESNGQPEN NYKTTPPVLD SDGSFFLYSR LTVDKSRWQE GNVFSCSVMH EALHNHYTQK SLSLSLGK (Light chain) EIVLTQSPAT LSLSPGERAT LSCSASSSVS YMHWYQQKPG QAPRLLIYDT SKLASGIPAR FSGSGSGTDY TLTISSLEPE DFAVYYCFQG SGYPYTFGQG TKLEIKRTVA APSVFIFPPS DEQLKSGTAS VVCLLNNFYP REAKVQWKVD NALQSGNSQE SVTEQDSKDS TYSLSSTLTL SKADYEKHKV YACEVTHQGL SSPVTKSFNR GEC (Disulfide bridge: H22-H96, H135-L213, H148-H204, H227-H'227, H230-H'230, H262-H322, H368-H426, H'22-H'26, H'135-L'213, H'148-H'204, H'262-H'322, H'368-H'426, L23-L87, L133-L193, L'23-L'87, L'133-L'193)

## Efficacy
  Antineoplastic

## Targets
  ICOS (CD278)

## Pathways of the targets
  Cell adhesion molecules (hsa04514)
  T cell receptor signaling pathway (hsa04660)
  Intestinal immune network for IgA production (hsa04672)

## Classification
  Target-based classification of drugs > Cell surface molecules and ligands > Other cell surface molecules > CD molecules > ICOS (CD278)

## Comment
  Treatment of advanced solid tumors

## Cross-references
  CAS: 2252518-85-5
  PubChem: 497620409
